Increase, Abnormal Neural Remodeling leads to Impairment, Learning and memory
Key event relationship 2836, AOP-Wiki
Upstream event: Increase, Abnormal Neural Remodeling
Downstream event: Impairment, Learning and memory

Taxa (evidence): mouse (moderate), rat (moderate)
Life stages: Adult (moderate), Not Otherwise Specified (low), Juvenile (low)
Sex: Male (moderate), Female (low)

Part of:
- Deposition of Energy Leading to Learning and Memory Impairment (AOP 483)

Description:
Neural stem cells (NSCs) come from different sources, such as the subgranular zone (SGZ) located in the dentate gyrus (DG) of the hippocampal formation, and the subventricular zone (SVZ) region of the brain. NSCs give rise to mature neurons that are then able to receive signals from other neurons (Bálentová & Adamkov, 2020; Hladik & Tapio, 2016; Monje & Palmer, 2003; Romanella et al., 2020; Tomé et al., 2015). Changes in neuronal architecture can lead to altered synaptic activity, necrosis, demyelination, neurogenesis, neurodegeneration, and dendrite morphology, all of which encompass abnormal neural remodeling (Hladik & Tapio, 2016; Monje & Palmer, 2003; Tomé et al., 2015). These alterations can then cause cognitive deficits in the form of impaired learning and memory (Barker & Warburton, 2011; Hladik & Tapio, 2016; Monje & Palmer, 2003; Tomé et al., 2015). Impaired learning consists reduced ability to create new associative or non-associative relationships, whereas impaired memory consists of decreased ability to establish sensory, short-term or long-term memories (Desai et al., 2022; Kiffer et al., 2019). Multiple brain areas are involved these processes, such as the hippocampal region, amygdala, prefrontal cortex, basal ganglia, and other areas of the neocortex (Cucinotta et al., 2014; Desai et al., 2022; NCRP Commentary, 2016).

Evidence collection:
The strategy for collating the evidence to support the relationship is described in Kozbenko et al 2022. Briefly, a scoping review methodology was used to prioritize studies based on a population, exposure, outcome, endpoint statement.

Weight of evidence:
Overall Weight of Evidence: Moderate

Biological plausibility:
Several reviews provide support for the biological plausibility of the link between abnormal neural remodeling and impaired learning and memory. It is generally accepted that abnormal neural remodeling can disrupt learning and memory through changes to neurogenesis, neurodegeneration, neuronal excitability and synaptic plasticity, demyelination and dendritic spine density (Hladik & Tapio, 2016; Bálentová & Adamkov, 2020; Tomé et al., 2015; Monje & Palmer, 2003; Romanella et al., 2020).
Neurogenesis in the DG creates new neurons in the hippocampus that can make connections to Cornu Ammonis (CA) neurons involved in learning and memory (Monje & Palmer, 2003; Tomé et al., 2015). Accordingly, learning and memory can be impaired through reduced neurogenesis in the neurogenic SGZ of the DG (Bálentová & Adamkov, 2020; Monje & Palmer, 2003). Many studies also associate decreased neurogenesis to impaired hippocampal-dependent cognitive function, indicating that it is a common mechanism for the relationship (Tomé et al., 2015). Similarly, apoptosis and neurodegeneration impair cognitive function (Bálentová & Adamkov, 2020; Hladik & Tapio, 2016). In the hippocampus, the degree of atrophy corresponds to the degree of impaired learning and memory (Tomé et al., 2015).
Synaptic strength and neuronal excitability are important components of learning and memory. Decreased hippocampal excitability and disrupted long-term potentiation (LTP), a form of long-term synaptic plasticity, are associated with reduced learning and memory (Romanella et al., 2020). Changes in the expression of synaptic receptors and other synaptic proteins may also result in impaired learning and memory (Hladik & Tapio, 2016).
Demyelination correlates with decreased long-term memory formation (Tomé et al., 2015) and along with white matter necrosis, these lead to impaired learning and memory (Bálentová & Adamkov, 2020). Although demyelination is a factor in learning and memory, sub-threshold demyelination may still cause impaired learning and memory (Monje & Palmer, 2003).
Reduced dendritic complexity and spine density are also associated with impaired learning and memory (Bálentová & Adamkov, 2020; Hladik & Tapio, 2016; Romanella et al., 2020). The complexity of signal processing in the hippocampus can be reduced by a loss in dendritic spines, which results in impaired learning and memory (Romanella et al., 2020). In addition, various studies show reduced dendritic branching, length and area in hippocampal neurons associated with learning and memory (Hladik & Tapio, 2016).

Empirical evidence:
The empirical evidence surrounding this KER stems from research using in vivo models. When compared to the control, irradiated subjects demonstrated significant changes in neuronal integrity and cognitive deficits (Achanta, Fuss & Martinez, 2009; Acharya et al., 2019; Akiyama et al., 2001; Hodges et al., 1998; Howe et al., 2019; Krukowski et al., 2018; Madsen et al., 2003; Miry et al., 2021; Parihar et al., 2015, 2016; Raber et al., 2004; Rola et al., 2004; Simmons et al., 2019; Sorokina et al., 2021; Whoolery et al., 2017; Winocur et al., 2006).
Dose Concordance
There is strong evidence suggesting dose-concordance between abnormal neural remodeling and impaired learning and memory. Dose-dependent changes in dendritic complexity are correlated with behavioral deficits at doses from 0.05 to 30 Gy (Bálentová & Adamkov, 2020; Howe et al., 2019; Parihar et al., 2015, 2016; Simmons et al., 2019; Whoolery et al., 2017). Mice exposed to 0.05 and 0.3 Gy of 48Ti showed dose-dependent decreases in total dendritic length and number of dendritic branch points. When subjected to cognitive testing, mice exposed to 0.3 Gy demonstrated greater impairment in the novel object recognition (NOR) and object in place (OiP) tests compared to 0.05 Gy exposed mice (Parihar et al., 2016). These results for OiP were correlated positively to the number of dendritic spines and negatively to the number of postsynaptic density protein 95, also a marker for abnormal neural remodeling. Similarly, another study identified a correlation between the total number of dendritic spines and the performance of mice in the OiP task (Parihar et al., 2015). This study also demonstrated dose-dependent decreases in the total number of spines, total dendritic length, number of branch points, number of dendritic branches, and DI in both the NOR and OiP tasks when exposed to 0.05 and 0.3 Gy of 16O and 48Ti.
Changes in the levels of neurogenesis also exhibit dose-concordance with cognitive deficits. Whoolery et al. (2017) identified a 0.8- and 0.4-fold decrease in the number of Ki-67+ cells in male mice exposed to 0.2 and 1 Gy of 28Si particles, respectively. The mice also demonstrated a decrease in percentage freezing by 0.4-fold in contextual FC, indicative of impaired learning and memory, when exposed to 0.2 Gy, although no significant changes in learning and memory were seen at 1 Gy. Another study identified dose-dependent decreases in the numbers of Ki67+ and BrdU+ cells in three age groups (postnatal day (PD) 21, PD 50, and PD 70) in rats exposed to 0.3, 3, and 10 Gy of ionizing radiation (Achanta, Fuss & Martinez, 2009). In PD 21 rats, dose-dependent decreases in freezing response were observed at doses of 0.3 and 10 Gy during the trace fear conditioning/testing. These results show that higher doses of irradiation lead to greater alterations in neuronal integrity, correlated with greater cognitive impairments. Many other studies showed decreased neurogenesis or increased neurodegeneration and impaired learning and memory at doses from 0.3 to 25 Gy, with stressors like X-rays, gamma rays, carbon ions and iron ions (Achanta, Fuss & Martinez, 2009; Akiyama et al., 2001; Hodges et al., 1998; Madsen et al., 2003; Miry et al., 2021; Raber et al., 2004; Rola et al., 2004; Sorokina et al., 2021; Winocur et al., 2006).
Neuron excitation has also been measured to assess neuron integrity. After 0.18 Gy of 252Cf neutron, with an activity of 1.6 GBq, excitatory signaling in CA1 neurons of mice was reduced and both NOR and OiP showed decreased learning and memory (Acharya et al., 2019).
Synaptic composition in hippocampal neurons was assessed as well to determine neuron integrity. GluR1, involved in hippocampal-dependent working memory, and recognition memory were both reduced after 0.5 Gy of simulated galactic cosmic radiation (GCR) (Krukowski et al., 2018).
Time Concordance
Evidence supporting time concordance between abnormal neural remodeling and impaired learning and memory come from several studies. Whoolery et al. (2017) found that the number of Ki-67+ cells decreased 24 hours after 0.2 Gy of 28Si radiation of mice, while contextual FC 3 months after radiation showed impaired memory. Similarly, after 10 Gy X-rays, cell proliferation and the number of immature neurons decreased by 95% in mice after 3 months, and a Barnes maze showed impaired hippocampal-dependent spatial learning and memory measured after proliferation at 3 months as well (Raber et al., 2004). After mice were irradiated with 16O and 48Ti particles at 0.05 and 0.30 Gy, dendritic complexity and spine density were reduced and synaptic spine puncta were increased 15 weeks post-irradiation while learning and memory was impaired 15 and 24 weeks post-irradiation (Parihar et al., 2016). Neurogenesis was reduced immediately after 3 Gy 300 kVp X-ray radiation in rats and remained low 2 and 6 weeks later, and memory was impaired 1, 3 and non-significantly at 7 weeks post-irradiation (Madsen et al., 2003). Rats irradiated with gamma rays showed decreased neurogenesis and impaired performance during FC both 4 weeks post-irradiation (Winocur et al., 2006). In a longer-term study, neurogenesis was impaired 1 and 3 months after 5 Gy X-ray radiation in mice, while the Morris Water Maze (MWM) demonstrated impaired learning and memory also at 3 months (Rola et al., 2004). This trend continued after 9 months where both learning and memory through NOR testing and abnormal neural remodeling through mushroom and thin spine density were reduced after mice were irradiated with 0.05 Gy 16O particles (Howe et al., 2019). Hodges et al. (1998) showed abnormal neural remodeling at 41 weeks after 250 kVp X-ray irradiation and impaired learning and memory from 35 to 44 weeks post-irradiation.
Incidence Concordance
No available data.
Essentiality
No identified studies applied countermeasures to support the causal relationship between abnormal neural remodeling and impaired learning and memory.

Uncertainties and inconsistencies:
-
One study observed cognitive deficits in the one- and two-way avoidance, press-lever avoidance, and water maze tests, but through pathological examination, no abnormalities were seen in the brains (white matter and axons were normal with no inflammation or glial response) (Lamproglou et al., 1995). This is indicative of impaired cognition without any changes in neuron integrity.
-
At 25 Gy of X-irradiation, Hodges et al. (1998) observed both abnormal neural remodeling and impaired learning and memory. However, at 20 Gy in the same study, abnormal neural remodeling was not observed.
-
Whoolery et al. (2017) found that abnormal neural remodeling was high at 1 Gy and low and 0.2 Gy but found impaired learning and memory at 0.2 Gy and not at 1 Gy.
-
Miry et al. (2021) found that 1 Gy of 56Fe particles led to increased learning and memory 20 months after exposure, although this is part of the compensatory or repair mechanisms following early suppressive changes.

Known modulating factors:
Modulating factor | Details | Effects on the KER | References
Sex | Female mice | Female mice were protected from the GCR-induced deficits in learning and memory and did not show changes in synapse levels | Krukowski et al., 2018
Antioxidant | α-tocopherol | Improved global cognitive ability, memory and executive function | Hladik & Tapio, 2016
Stem cells | Human neural stem cell treatment | Increased neurogenesis in the brain after radiation and improved learning and memory | Hladik & Tapio, 2016
Drug | Ramipril (Angiotensin converting enzyme inhibitor) | Mitigated neurodegeneration and prevented cognitive impairment | Hladik & Tapio, 2016
Drug | Memantine (NMDA receptor antagonist) | Reduced rate of memory decline after radiotherapy | Bálentová & Adamkov, 2020
Hypoxia | Systemic hypoxia | Systemic hypoxia reversed the effects of radiation on learning and memory | Bálentová & Adamkov, 2020; Hladik & Tapio, 2016

Quantitative understanding:
The table below provides some representative examples of quantitative linkages between the two key events. It was difficult to identify a general trend across all the studies due to differences in experimental design and reporting of the data. All data is statistically significant unless otherwise stated.
Dose Concordance
Reference | Experiment Design | Summary
Acharya et al., 2019 | In vivo. Mice were irradiated with neutrons from a 252Cf source over 180 days at 1 mGy/day. Electrophysiological measurements were taken from CA1 pyramidal neurons to assess neuron integrity. NOR, OiP and FE were used to assess learning and memory. | Spontaneous excitatory postsynaptic current (sEPSC) frequency decreased with a mean difference of approximately –0.81 Hz. Field excitatory postsynaptic potential (fEPSP) slopes also decreased in the dorsal hippocampus and cortical layer. Avoidance behavior was increased by 20 sec, time spent interacting was decreased by 10 sec, and the discrimination index in both NOR and object in place OiP were decreased by 19.
Parihar et al., 2016 | In vivo. Male Thy1-EGFP transgenic mice were irradiated with charged particles (16O and 48Ti) at 600 MeV/amu (0.05 to 0.25 Gy/min). In the medial prefrontal cortex, neuron integrity was measured through spine density, dendritic complexity and postsynaptic density protein 95 synaptic puncta, while NOR, OiP, TO and FE tests were done to assess learning and memory. Wistar rats were used in an attentional set-shifting (ATSET) test. | Dendritic complexity and spine density were both decreased about 0.7-fold, while synaptic puncta were increased about 1.5-fold after both types of radiation at 0.05 and 0.3 Gy. Impairment in cognitive ability was observed at both 0.05 and 0.3 Gy. The impairment was typically greater in 48Ti than 16O. The correlation between the OiP DI and number of synaptic puncta was significant at 0.05 Gy 48Ti and 0.3 Gy 48Ti and 16O. The correlation between the OiP DI and number of dendritic spines was significant at 0.05 Gy 48Ti and 16O and 0.3 Gy 48Ti.
Parihar et al., 2015 | In vivo. Thy1- EGFP transgenic mice were irradiated with 600 MeV/amu 16O and 48Ti particles (0.5-1 Gy/min). In the medial prefrontal cortex, neuron integrity was measured through spine density, dendritic complexity and postsynaptic density protein 95 synaptic puncta, while learning and memory was assessed with NOR and OiP. | Dendritic complexity was decreased 0.6-fold, spine density decreased 0.5-fold and synaptic puncta increased 1.4-fold for both radiation types at 0.05 and 0.3 Gy. The DI for NOR and OiP was reduced dose- and particle size-dependently, decreasing from a control DI of 30-40 to DI < 0 after 0.3 Gy of 48Ti. The correlation between OiP DI and number of dendritic spines was significant with 0.3 Gy 48Ti.
Krukowski et al., 2018 | In vivo. Male and female C57Bl/6J mice were irradiated with GCR (60% 252 MeV/n protons, 20% 249.3 MeV/n helium and 20% 594.4 MeV/n oxygen) at various doses. Neuronal integrity was measured through synaptic composition and number of synaptosomes. Memory was assessed through NOR. | No changes were observed in female mice. Male mice showed a 0.9-fold decrease in the number of synaptosomes after 0.5 Gy. GluR1 (associated with hippocampal-dependent working memory) levels were decreased 0.8-fold. No changes in synapsin 1 and postsynaptic density protein 95 were observed. Recognition memory was reduced after 0.15 and 0.5 Gy irradiation in male mice, as irradiated mice did not spend significantly more time with the novel object.
Raber et al., 2004 | In vivo. Male C57BL/6J mice were irradiated with 10 Gy of X-rays. Ki-67 positive (proliferating) and DCx positive (immature) cells were measured to assess neuron integrity. NOR, MWM and Barnes maze were used to assess learning and memory. | Before cognitive testing, the number of Ki-67 and DCx positive cells each decreased by 95% after irradiation. In the Barnes maze, irradiated mice took a longer path to reach the escape tunnel and also made more errors than control mice. Irradiated mice showed no impairment during NOR and the MWM.
Madsen et al., 2003 | In vivo. Adult male Wistar rats were irradiated with 3 Gy of 300 kVp X-rays (4.58 Gy/min). Neuron integrity was assessed using BrdU (thymidine analog) staining to show neurogenesis in the DG. Learning and memory was assessed using NOR, novel location recognition (NLR) and a water maze. | At a dose of 3 Gy, BrdU-positive cells decreased from approximately 1750 to values too small to be observed when injected during the second block of irradiation. The place recognition test showed reduced time spent in the novel location to almost 50% in irradiated rats. NOR and the water maze did not show any changes in cognitive function.
Akiyama et al., 2001 | In vivo. Male Fischer 344 rats were irradiated with 25 Gy of 10 MeV X-rays. Bodian and neurofilament (NF) staining were used to identify axons in the corpus callosum. MWM and a passive avoidance test were used to assess learning and memory. | Rats irradiated with 25 Gy had fewer axons and took longer in each trial to reach the platform in the MWM, although not significantly. When the platform was removed, irradiated rats crossed the area where the platform was 0.6-fold fewer times than control rats. During passive avoidance, the retention time after a shock was also decreased 0.6-fold in irradiated rats.
Hodges et al., 1998 | In vivo. Male Sprague–Dawley rats were irradiated with 250 kVp X-rays at 1.4 Gy/min. Histological analysis was performed to measure damage and necrosis in the fimbria-fornix, hippocampus and corpus callosum. Learning and memory were measured through a T-maze and water maze. | At 20 Gy, there was no histological evidence of abnormal neural remodeling, while learning and memory were impaired. At 25 Gy, various necrotic areas were observed in the brain, while learning and memory were impaired. For example, irradiated rats at both 20 and 25 Gy showed 2-fold more errors in the T-maze.
Rola et al., 2004 | In vivo. Male C57BL/6J mice were irradiated with X-rays at 1.75 Gy/min). Ki-67 positive (proliferating) and DCx positive (immature) cells were measured along with BrdU staining to assess neuron integrity in the subgranular zone. NOR, NLR, MWM, Barnes maze and passive avoidance learning were used to assess learning and memory. | The number of Ki-67-positive and DCx-positive cells decreased linearly at 0, 2 and 5 Gy, then leveled off at 10 Gy, reaching reductions of 0.1-fold for Ki-67 and 0.3-fold for DCx. The number of BrdU-positive cells decreased by 70% after 5 Gy. Also, after 5 Gy in the MWM, irradiated mice spent 30% less time in the target quadrant compared to control mice, indicative of reduced memory retention. No changes were observed in NOR, NLR, Barnes maze and passive avoidance tests.
Whoolery et al., 2017 | In vivo. Nestin-GFP male and female mice (C57BL/6J background) were irradiated with 300 MeV/n 28Si particles (linear energy transfer = 67 keV/µm) at 1 Gy/min. Stereological immunopositive cell counts were determined for BrdU, Ki-67 and DCx in the DG granule cell layer. FC was used to assess learning and memory. | Ki-67-positive cells decreased 0.8-fold at 0.2 Gy and 0.4-fold at 1 Gy, which occurred in both males and females. BrdU-positive cells decreased by 0.8- and 0.7-fold at 1 Gy in males and females, respectively. DCx-positive cells decreased by 0.5-fold at 1 Gy in both sex groups. Small and nonsignificant decreases in BrdU- and DCx-positive cells occurred at 0.2 Gy. Mice exhibited a decrease in percentage freezing of 0.4-fold at 0.2 Gy in contextual FC. No changes in learning and memory were observed at 1 Gy.
Howe et al., 2019 | In vivo. C57BL/6 mice were irradiated with heavy ions 16O (600 MeV/n) at 0.05 Gy. NOR was used to assess non-spatial declarative memory. Y-maze assessed short-term spatial memory of mice. Sholl analysis was performed to quantify the neurons in the hippocampus. The morphology and density of dendritic spines from the DG and dorsal CA1 and CA3 pyramidal neurons. Behavior was evaluated 9 months after irradiation. | Overall dendritic complexity in the DG decreased 0.59-fold, while overall dendrite density in the DG decreased 0.94-fold. Irradiated animals exhibited a 0.11-fold change in the discrimination ratio in NOR, as the irradiated group was unable to discriminate between the familiar and novel object, indicating cognitive impairment. Irradiated mice spent more time exploring the novel object than the familiar object in the Y-maze, indicating no impairment on short-term spatial memory.
Achanta, Fuss & Martinez, 2009 | In vivo. Male Sprague Dawley rats were irradiated with 0.3, 3 or 10 Gy of X-rays. BrdU staining was used to assess neuronal proliferation. Changes in cognitive behavior was evaluated by FC/testing. Fear testing was performed at 90 days post-irradiation. | At 3-months post-irradiation, total number of Ki67+ cells (proliferative marker for cells) decreased by 0.8-, 0.7-, and 0.3-fold in the PD 21 group; 0.8-, 0.7-, and 0.3-fold in the PD 50 group; and 0.9-, 0.083-, and 0.3-fold in the PD 70 group, at 0.3, 3, and 10 Gy, respectively. Total number of BrdU+ cells decreased by 0.7-, 0.4-, and 0.1-fold in the PD 21 group; 0.6-, 0.48-, and 0.03-fold in the PD 50 group; and 0.9-, 0.6-, and 0.04-fold in the PD 70 group, at 0.3, 3, and 10 Gy, respectively. % mean freezing in the PD 21 group in response to a conditioned stimulus (CS) decreased by 0.7- and 0.6-fold in the trace fear conditioning after 3 Gy and 10 Gy, respectively, and 0.7- and 0.6-fold with an intertrial interval (ITI) after 3 Gy and 10 Gy, respectively. % mean freezing in the PD 50 group in response to a CS decreased by 0.6-fold in trace fear conditioning after 10 Gy, and 0.6-fold with an ITI after both 0.3 and 10 Gy. % mean freezing in the PD 70 group in response to a CS decreased by 0.6-fold in trace fear conditioning and 0.6-fold with an ITI after 10 Gy.
Winocur et al., 2006 | In vivo. Long-Evans rats were irradiated with 7.5 or 10 Gy of 60Co gamma rays. BrdU staining was used to label the DNA of proliferating cells. DCX as an immature neuron marker and NeuN for mature neuron staining were used. Cognitive impairment was identified by contextual FC in the studied rats 4 weeks after irradiation. | Numbers of BrdU+ cells decreased by 0.2- and 0.2-fold after 10 and 7.5 Gy, respectively. Total number of DCX+ cells decreased by 0.03- and 0.10-fold, for 10 and 7.5 Gy, respectively. Times spent freezing in the irradiated context-only group were decreased by 0.1- and 0.4-fold at the short and long delays, respectively.
Simmons et al., 2019 | In vivo. C57BL/6J mice were irradiated with 30 Gy electrons (16 and 20 MeV). Spatial and non-spatial object recognition was studied by object location and NOR 10 weeks after irradiation. Spine density was measured by Golgi-stained hippocampal neuron tracing using Neurolucida neuron tracing software and Neurolucida Explorer software (MBF Bioscience). | Apical dendritic spine density decreased 0.8-fold in 30 Gy conventional irradiated (given over 240 s) mice. The discrimination index for NOR decreased from 23% to 8% after 30 Gy given conventionally. The discrimination index for NOL decreased from 12% to -8% after 30 Gy given conventionally. Conventionally irradiated mice spent significantly less time with the object in a new location, indicating impairment to hippocampus learning and memory. Irradiated mice spent less time exploring a novel object than control mice. No significant changes were observed when the 30 Gy was given over 0.1-0.16 s.
Sorokina et al., 2021 | In vivo. Male mice were irradiated with accelerated carbon ions at 0.7 Gy (450 MeV/n). Spatial learning, short-term and long-term hippocampus-dependent memory were studied using Barnes Maze and NOR 2 months after irradiation. Nissl staining was performed 1 month after cognitive evaluations to quantify neuronal cells. | Neuronal quantification revealed a decrease in the number of cells in irradiated mice by 0.9-fold in the DG. The length of the CA3c field of the dorsal hippocampus decreased by 0.89-fold. In the Barnes maze, the latency to the goal box was 3.1-fold higher in the irradiated mice than control on the 9th day after learning, indicating long-term decreased learning. NOR did not show any changes to learning and memory, shown through the 0.7 Gy irradiated mice spending significantly longer with the novel object.
Miry et al., 2021 | In vivo. C57BL/6J mice were irradiated with 0.1, 0.5 and 1 Gy 56Fe. Active avoidance was used to study spatial learning and discrimination. Immunohistological analysis of proliferating neural cells were performed using DCX, an immature neural marker. Other tests performed included the Barnes Maze for spatial learning. Mice were studied at multiple time-points (2, 6, 12, and 20 months) post-exposure. | 2 months post-exposure, levels of DCX+ cells decreased by 0.7- (0.1 Gy), 0.4- (0.5 Gy) and 0.6-fold (1 Gy) in male mice, and 0.7- (0.1 Gy), 0.6- (0.5 Gy) and 0.4-fold (1 Gy) in female mice. 12 months post-exposure, levels of DCX+ cells increased by 2.6- (0.1 Gy), 2.4- (0.5 Gy), and 2.3-fold (1 Gy) in male mice, and 2.2- (0.1 Gy), 1.1- (0.5 Gy), and 2-fold (1 Gy) in female mice. In the active avoidance task, the normalized error entries significantly increased in both male and female 0.5 Gy irradiated mice compared to the 0 Gy group. In Barnes maze, male mice 20 months post-exposure to 1 Gy 56Fe showed a significant decrease in latency to escape. The most profound change was measured on day 2 with a 0.6-fold decrease in latency to escape, as the irradiated mice learned the location of the escape box faster than the control group over the 5-day training period.
Time Concordance
Reference | Experiment Design | Summary
Parihar et al., 2016 | In vivo. Male Thy1-EGFP transgenic mice were irradiated with 600 MeV/amu charged particles (16O and 48Ti) (0.05 to 0.25 Gy/min) at 0.05 and 0.3 Gy. In the medial prefrontal cortex, neuron integrity was measured through spine density, dendritic complexity and postsynaptic density protein 95 synaptic puncta, while NOR, OiP, TO and fear extinction (FE) tests were done to assess learning and memory. Wistar rats were used in an ATSET test. | Dendritic complexity and spine density were reduced 0.7-fold 15 weeks post-irradiation, while synaptic puncta were increased 1.3-fold 15 weeks post-irradiation and 1.5-fold 27 weeks post-irradiation. Learning and memory were impaired 15 weeks post-irradiation, and even further impaired 24 weeks post-irradiation.
Raber et al., 2004 | In vivo. Male C57BL/6J mice were irradiated with 10 Gy of X-rays. Ki-67 positive (proliferating) and DCx positive (immature) cells were measured to assess neuron integrity. NOR, MWM and Barnes maze were used to assess learning and memory. | Before cognitive testing (3 months post-irradiation), the number of Ki-67 and DCx positive cells each decreased by 95% after irradiation. In the Barnes maze, irradiated mice took a longer path to reach the escape tunnel and also made more errors than control mice 3 months after irradiation. Irradiated mice showed no impairment during NOR and the MWM.
Madsen et al., 2003 | In vivo. Adult male Wistar rats were irradiated with 3 Gy of 300 kVp X-rays (4.58 Gy/min). Neuron integrity was assessed using BrdU (thymidine analog) staining to show neurogenesis in the DG. Learning and memory was assessed using NOR, NLR and a water maze. | At a dose of 3 Gy, numbers of BrdU-positive cells (neurogenesis) decreased from approximately 1750 to values too low to be observed when injected during the second block of irradiation. BrdU-positive cells decreased from 1300 to 300 when injected 2 weeks after end of irradiation. BrdU-positive cells decreased from 1300 to 250 when injected 6 weeks after end of irradiation. The place recognition test showed impairments in irradiated animals as time in the new arm decreased from 72% to 62% at 1 week post-irradiation; and 67% to 54% at 3 weeks post-irradiation. After 7 weeks, rats showed impaired location memory but not significantly.
Hodges et al., 1998 | In vivo. Male Sprague–Dawley rats were irradiated with 250 kVp X-rays at 1.4 Gy/min and 20 or 25 Gy. Histological analysis was performed to measure damage and necrosis in the fimbria-fornix, hippocampus and corpus callosum. Learning and memory were measured through a T-maze and water maze. | Abnormal neural remodeling, only measured at 41 weeks after radiation, was observed. Impaired learning and memory were observed from 35 to 44 weeks after radiation.
Rola et al., 2004 | In vivo. Male C57BL/6J mice were irradiated with X-rays at 1.75 Gy/min). Ki-67 positive and DCx positive cells were measured along with BrdU staining to assess neuron integrity in the subgranular zone. NOR, NLR, MWM, Barnes maze and passive avoidance learning were used to assess learning and memory. | The number of Ki-67-positive and DCx-positive cells decreased 0.1-fold and 0.3-fold, respectively, 48h after 5 Gy. The number of BrdU-positive cells decreased by 70% at both 1 and 3 months after 5 Gy. Also, after 3 months, in the MWM, irradiated mice spent 30% less time in the target quadrant after 5 Gy compared to control mice. No changes were observed in NOR, NLR, Barnes maze and passive avoidance tests.
Whoolery et al., 2017 | In vivo. Nestin-GFP male and female mice (C57BL/6J background) were irradiated with 300 MeV/n 28Si particles (linear energy transfer = 67 keV/µm) at 1 Gy/min. Stereological immunopositive cell counts were determined for BrdU, Ki-67 and DCx in the DG granule cell layer. FC was used to assess learning and memory. | 24 h post-irradiation, BrdU-positive cells decreased by 0.75- and 0.65-fold at 1 Gy in the male and female groups, respectively, DCx-positive cells decreased by 0.5-fold at 1 Gy in both sex groups and Ki-67-positive cells decreased by 0.8-fold at 0.2 Gy and 0.4-fold at 1 Gy in both males and females. At 3 months post-irradiation, BrdU-positive cells decreased by 0.83- and 0.31-fold in male mice only at 0.2 and 1 Gy, respectively, Ki-67 was not significantly changed and DCx was reduced at 1 Gy but only when both sexes were combined. 3 months post-irradiation, male mice exhibited a decrease in percentage freezing of 0.43-fold at 0.2 Gy in contextual FC.
Howe et al., 2019 | In vivo. C57BL/6 mice were irradiated with heavy ions 16O (600 MeV/n) at 0.05 Gy. NOR was used to assess non-spatial declarative memory. Y-maze assessed short-term spatial memory of mice. Sholl analysis was performed to quantify the neurons in the hippocampus. The morphology and density of dendritic spines from the DG and dorsal CA1 and CA3 pyramidal neurons. Behavior was evaluated 9 months after irradiation. | 9 months after irradiation, mice exhibited a 0.1-fold change in discrimination ratio in NOR indicating cognitive impairment. Dendritic spine density at 9 months post-irradiation was found to be reduced in the DG.
Achanta, Fuss & Martinez, 2009 | In vivo. Male Sprague Dawley rats were irradiated with 0.3, 3 or 10 Gy. BrdU staining was used to assess neuronal proliferation. Changes in cognitive behavior were evaluated by FC/testing. Fear testing was performed at 90 days post-irradiation. | Total number of BrdU+ cells and total number of Ki67+ cells (proliferative marker for cells) 3-months post-irradiation decreased in PD 21, PD50 and PD 70 groups. Fear conditioning/testing at 90 days post-irradiation showed a decrease in % mean freezing in response to a CS in PD21, PD50 and PD 70. As well, ITI decreased in the studied groups.
Winocur et al., 2006 | In vivo. Long-Evans rats were irradiated with 7.5 or 10 Gy of 60Co gamma rays. BrdU staining was used to label the DNA of proliferating cells. DCX as an immature neuron marker and NeuN for mature neuron staining were used. Cognitive impairment was identified by contextual fear conditioning in the studied rats 4 weeks after irradiation. | Numbers of BrdU+ cells decreased by 0.22- and 0.23-fold 4 weeks after irradiation. Fear conditioning took place 4 weeks post-irradiation. The time spent freezing in the irradiated context-only group was decreased by 0.1- and 0.4-fold at the short and long delays, respectively.
Sorokina et al., 2021 | In vivo. Male mice were irradiated with accelerated carbon ions at 0.7 Gy (450 meV/n). Spatial learning, short-term and long-term hippocampus-dependent memory were studied using Barnes Maze and NOR 2 months after irradiation. Nissl staining was performed 1 month after cognitive evaluations to quantify neuronal cells. | 1 month after cognitive evaluations, neuronal quantification revealed a decrease in the number of cells by 0.9-fold in the DG. The length of the CA3c field of the dorsal hippocampus decreased by 0.5-fold. In the Barnes maze 2 months after irradiation, the latency to the goal box was 3.1-fold higher in the irradiated mice than control on the 9th day after learning. Meanwhile no significant changes in latency to the goal box were observed on the second day of learning. NOR did not show any changes to memory.
Miry et al., 2021 | In vivo. C57BL/6J mice were irradiated with 0.1, 0.5 and 1 Gy of 56Fe ions. Active avoidance was used to study spatial learning and discrimination. Immunohistological analysis of proliferating neural cells were performed using DCX, an immature neural marker. Other tests performed included the Barnes maze for spatial learning. Mice were studied at multiple time-points (2, 6, 12, and 20 months) post-exposure. | 2 months post-exposure, levels of DCX+ cells decreased by 0.4- to 0.7- fold in both male and female mice. 12 months post-exposure, DCX+ cells were increased in irradiated mice compared to control mice and levels of DCX+ cells increased by 1.1- to 2.6-fold in male and female mice. 20 months after exposure, learning was found to be improved.

Feedback loops:
NA

Taxonomic applicability:
Evidence for this relationship comes from rat and mouse models. There is in vivo evidence in both male and female animals, with more evidence in males. Animal age is occasionally not indicated in studies, but most evidence is in adult rodent models.

References:
Achanta, P., M. Fuss and J. L. Martinez. (2009), "Ionizing Radiation Impairs the Formation of Trace Fear Memories and Reduces Hippocampal Neurogenesis", Behavioral Neuroscience, Vol. 123/5, https://doi.org/10.1037/a0016870.
Acharya, M. M. et al. (2019), "New concerns for neurocognitive function during deep space exposures to chronic, low dose-rate, neutron radiation", eNeuro, Vol. 6/4, Society for Neuroscience, https://doi.org/10.1523/ENEURO.0094-19.2019.
Akiyama, K. et al. (2001), "Cognitive Dysfunction and Histological Findings in Adult Rats One Year After Whole Brain Irradiation.", Neurologia medico-chirurgica, Vol. 41/12, Japan Neurological Society, https://doi.org/10.2176/nmc.41.590.
Bálentová, S. and M. Adamkov. (2020), "Pathological changes in the central nervous system following exposure to ionizing radiation", Physiological Research, Czech Academy of Sciences, https://doi.org/10.33549/PHYSIOLRES.934309.
Burgess, N. (2002), "The hippocampus, space, and viewpoints in episodic memory", The Quarterly Journal of Experimental Psychology, Vol. 55/4, Experimental Psychology Society, https://doi.org/10.1080/02724980244000224.
Cucinotta, F. A. et al. (2014), "Space radiation risks to the central nervous system", Life Sciences in Space Research, Vol. 2, Elsevier Ltd, Amsterdam, https://doi.org/10.1016/j.lssr.2014.06.003.
Desai, R. I. et al. (2022), "Impact of spaceflight stressors on behavior and cognition: A molecular, neurochemical, and neurobiological perspective", Neuroscience & Biobehavioral Reviews, Vol. 138, Elsevier, Amsterdam, https://doi.org/10.1016/j.neubiorev.2022.104676.
D’Hooge, R. and P. P. De Deyn. (2001), "Applications of the Morris water maze in the study of learning and memory", Brain Research Reviews, Vol. 36/1, Elsevier B.V., https://doi.org/10.1016/S0165-0173(01)00067-4.
Hladik, D. and S. Tapio. (2016), "Effects of ionizing radiation on the mammalian brain", Mutation Research - Reviews in Mutation Research, Vol. 770, Elsevier B.V., https://doi.org/10.1016/j.mrrev.2016.08.003.
Hodges, H. et al. (1998), "Late behavioural and neuropathological effects of local brain irradiation in the rat", Behavioural Brain Research, Vol. 91/1–2, Elsevier, https://doi.org/10.1016/S0166-4328(97)00108-3.
Howe, A. et al. (2019), "Long-term changes in cognition and physiology after low-dose 16 O irradiation", International Journal of Molecular Sciences, Vol. 20/1, MDPI AG, https://doi.org/10.3390/ijms20010188.
Kiffer, F., M. Boerma and A. Allen. (2019b), "Behavioral effects of space radiation: A comprehensive review of animal studies", Life Sciences in Space Research, Vol. 21, Elsevier, Amsterdam, https://doi.org/10.1016/j.lssr.2019.02.004.
Krukowski, K. et al. (2018), "Female mice are protected from space radiation-induced maladaptive responses", Brain, Behavior, and Immunity, Vol. 74, Academic Press Inc., https://doi.org/10.1016/j.bbi.2018.08.008.
Lamproglou, I. et al. (1995), "Radiation-induced cognitive dysfunction: An experimental model in the old rat", International Journal of Radiation Oncology, Biology, Physics, Vol. 31/1, Elsevier, https://doi.org/10.1016/0360-3016(94)00332-F.
Madsen, T. M. et al. (2003), "Arrested neuronal proliferation and impaired hippocampal function following fractionated brain irradiation in the adult rat", Neuroscience, Vol. 119/3, Elsevier Ltd, https://doi.org/10.1016/S0306-4522(03)00199-4.
Miry, O. et al. (2021), "Life-long brain compensatory responses to galactic cosmic radiation exposure", Scientific Reports 2021 11:1, Vol. 11/1, Nature Publishing Group, https://doi.org/10.1038/s41598-021-83447-y.
Monje, M. L. and T. Palmer. (2003), "Radiation injury and neurogenesis", Current Opinion in Neurology, Vol. 16/2, Ovid Technologies (Wolters Kluwer Health), https://doi.org/10.1097/01.wco.0000063772.81810.b7.
National Council on Radiation Protection and Measures (NCRP). (2016). Commentary No. 25 – Potential for central nervous system effects from radiation exposure during space activities phase I: Overview.
Parihar, V. K. et al. (2016), "Cosmic radiation exposure and persistent cognitive dysfunction", Scientific Reports, Vol. 6/1, Nature Publishing Group, https://doi.org/10.1038/srep34774.
Parihar, V. K. et al. (2015), "What happens to your brain on the way to Mars", Science Advances, Vol. 1/4, American Association for the Advancement of Science, https://doi.org/10.1126/SCIADV.1400256.
Raber, J. et al. (2004), "Radiation-induced cognitive impairments are associated with changes in indicators of hippocampal neurogenesis", Radiation Research, Vol. 162/1, Allen Press, https://doi.org/10.1667/RR3206.
Rola, R. et al. (2004), "Radiation-induced impairment of hippocampal neurogenesis is associated with cognitive deficits in young mice", Experimental Neurology, Vol. 188/2, Academic Press Inc., https://doi.org/10.1016/j.expneurol.2004.05.005.
Romanella, S. M. et al. (2020), "Noninvasive Brain Stimulation & Space Exploration: Opportunities and Challenges", Neuroscience & Biobehavioral Reviews, Vol. 119, https://doi.org/10.1016/j.neubiorev.2020.09.005.
Simmons, D. A. et al. (2019), "Reduced cognitive deficits after FLASH irradiation of whole mouse brain are associated with less hippocampal dendritic spine loss and neuroinflammation", Radiotherapy and Oncology, Vol. 139, https://doi.org/10.1016/j.radonc.2019.06.006.
Sorokina, S. S. et al. (2021), "Low dose of carbon ion irradiation induces early delayed cognitive impairments in mice", Radiation and Environmental Biophysics, Vol. 60, Nature, https://doi.org/10.1007/s00411-020-00889-0.
Tomé, W. A. et al. (2015), "Hippocampal-dependent neurocognitive impairment following cranial irradiation observed in pre-clinical models: current knowledge and possible future directions", The British Journal of Radiobiology, Vol. 89/1057, British Institute of Radiology, https://doi.org/10.1259/bjr.20150762.
Vorhees, C. V. and M. T. Williams. (2014), "Assessing Spatial Learning and Memory in Rodents", ILAR Journal, Vol. 55/2, Oxford University Press, Oxford, https://doi.org/10.1093/ilar/ilu013.
Whoolery, C. W. et al. (2017), "Whole-body exposure to 28Si-radiation dose-dependently disrupts dentate gyrus neurogenesis and proliferation in the short term and new neuron survival and contextual fear conditioning in the long term", Radiation Research, Vol. 188/5, Radiation Research Society, https://doi.org/10.1667/RR14797.1.
Winocur, G. et al. (2006), "Inhibition of neurogenesis interferes with hippocampus-dependent memory function", Hippocampus, Vol. 16/3, https://doi.org/10.1002/HIPO.20163.